Acetyl-CoA biosynthesis in Dictyoglomus turgidum (strain DSM 6724 / Z-1310)

Class: Metabolic intermediate biosynthesis

Sub-pathway: acetyl-CoA from acetate
Step 1 of 2: Acetate kinase, gene ackA (Dtur_0938), UniProt B8E191, EC 2.7.2.1
  acetate + ATP = acetyl phosphate + ADP [RHEA:11352]
  Cofactors: Mg(2+), Mn(2+)
  Location: Cytoplasm
  Function: Catalyzes the formation of acetyl phosphate from acetate and ATP. Can also catalyze the reverse reaction.
  Evidence for the pathway: by sequence model
